PA28 complex
Homo sapiens, CORUM

PA28 is a regulatory complex of the 20S proteasome. It acts as proteasome activator and stimulates cleavage after basic, acidic, and most hydrophobic residues in many peptides.

Synonyms: 11S REG
Functions: protein binding; cytoplasm; ubiquitin-dependent protein catabolic process; peptidase activator activity; proteasome-mediated ubiquitin-dependent protein catabolic process; regulation of binding
Purification: molecular sieving; ion exchange chromatography
Reference: PMID 9325261

Subunits (2):
- PSME1 (proteasome activator subunit 1): Proteasome activator complex subunit 1
- PSME2 (proteasome activator subunit 2): Proteasome activator complex subunit 2
